Regulated entity: TKT
Type: protein
Organism: Homo sapiens
Identifier: P29401
Protein name: Transketolase

Curated causal relations that act on it:
AKT (protein family: AKT1, AKT2, AKT3) up-regulates the activity of TKT by phosphorylation at Thr382 (GCATRNRtVPFCSTF).
  Evidence (PMID 24981175; Homo sapiens, HeLa cell): Akt phosphorylates TKT on Thr382, markedly enhancing enzyme activity and increasing carbon flow through the nonoxidative PPP, thereby increasing purine synthesis.

AKT1 (RAC-alpha serine/threonine-protein kinase) up-regulates the activity of TKT by phosphorylation at Thr382 (GCATRNRtVPFCSTF).
  Evidence (PMID 24981175; Homo sapiens, HeLa cell): Akt phosphorylates TKT on Thr382, markedly enhancing enzyme activity and increasing carbon flow through the nonoxidative PPP, thereby increasing purine synthesis.

VRK2 (Serine/threonine-protein kinase VRK2) up-regulates the activity of TKT by phosphorylation at Thr287 (SKKKILAtPPQEDAP).
  Evidence (PMID 37653031; Homo sapiens, HuH-7 cell): Mechanistically, VRK2 promoted Thr287 phosphorylation of TKT and then recruited FBXL6 to promote TKT ubiquitination and activation.

NFE2L2 (Nuclear factor erythroid 2-related factor 2) increases the expression of TKT by transcriptional regulation (indirect).
  Evidence (PMID 22789539; Homo sapiens): We identified six genes involved in the PPP and NADPH production pathways as direct targets of Nrf2. To identify the target genes of NRF2 responsible for cell proliferation, we performed microarray analysis in A549 cells treated with NRF2 siRNA or control siRNA. We used three independent NRF2 siRNAs and selected genes whose expression levels were reduced to less than 66.7% of that of the control sample by all three siRNAs to minimize off-target effects (Table S1). In addition to the typical target genes of NRF2 encoding detoxifying enzymes and antioxidant proteins (cytoprotective genes), genes whose products are involved in the PPP (glucose-6-phosphate dehydrogenase [G6PD], phosphogluconate dehydrogenase [PGD], transketolase [TKT], and transaldolase 1 [TALDO1]) and de novo nucleotide synthesis (phosphoribosyl pyrophosphate amidotransferase [PPAT] and methylenetetrahydrofolate dehydrogenase 2 [MTHFD2]) were decreased by the NRF2 knockdown (Figure 1B). Genes encoding enzymes for NADPH synthesis (malic enzyme 1 [ME1] and isocitrate dehydrogenase 1 [IDH1]) were also decreased (Figure 1B). We also confirmed the reduction of the enzyme proteins encoded by these genes in the NRF2-knockdown cells (Figure 1C).

FBXL6 (F-box/LRR-repeat protein 6) up-regulates the activity of TKT by ubiquitination.
  Evidence (PMID 37653031; Homo sapiens, HuH-7 cell): Mechanistically, VRK2 promoted Thr287 phosphorylation of TKT and then recruited FBXL6 to promote TKT ubiquitination and activation.